EC 2.4.1.97: 1,3-beta-D-glucan phosphorylase

Reaction catalysed:
- [(1->3)-beta-D-glucosyl](n) + phosphate = [(1->3)-beta-D-glucosyl](n-1) + alpha-D-glucose 1-phosphate
Other names: laminarin phosphorylase
Comments:
- Acts on a range of beta-1,3-oligoglucans, and on glucans of laminarin type.
- Different from EC 2.4.1.30 and EC 2.4.1.31.
Class: Transferases (EC 2.-.-.-) > Glycosyltransferases (EC 2.4.-.-) > Hexosyltransferases (EC 2.4.1.-)
Rhea reactions: [(1->3)-beta-D-glucosyl](n) + phosphate = [(1->3)-beta-D-glucosyl](n-1) + alpha-D-glucose 1-phosphate (RHEA:16041)
